MNXR111239: (Z)-phenylacetaldehyde-oxime hydro-lyase

Reaction: (Z)-phenylacetaldehyde oxime = phenylacetonitrile + H2O
Mass and charge balanced.
EC numbers: 1.14.14.44 (phenylacetaldehyde oxime monooxygenase); 4.3.1; 4.8.1.4 (phenylacetaldoxime dehydratase); 4.99.1.7 (Transferred entry: 4.8.1.4)

The same reaction in each source database:
- KEGG R07638 ((Z)-phenylacetaldehyde-oxime hydro-lyase): (Z)-Phenylacetaldehyde oxime <=> Phenylacetonitrile + H2O
- MetaCyc 4.99.1.7-RXN: (Z)-phenylacetaldehyde oxime => phenylacetonitrile + H2O
- Rhea 20069: (Z)-phenylacetaldehyde oxime = phenylacetonitrile + H2O
- SABIO-RK 6866: Z-Phenylacetaldoxime = H2O + Z-Phenylacetonitrile
- ModelSEED rxn07454 ((Z)-phenylacetaldehyde-oxime hydro-lyase; (Z)-phenylacetaldehyde-oxime hydro-lyase (phenylacetonitrile-forming); OxdB; PAOx dehydratase; R07638; arylacetaldoxime dehydratase; phenylacetaldoxime dehydratase): (Z)-Phenylacetaldehyde oxime = H2O + Benzyl cyanide
